Reaction: ATP + NH3 + XMP <-> Diphosphate + AMP + GMP (SABIO-RK)

Rattus norvegicus: GMP synthase (glutamine-hydrolysing) (EC 6.3.5.2).
  - ATP + XMP + NH3 => GMP + Diphosphate + AMP; rate law Michaelis-Menten; pH 7.8, 37 °C; concentration(XMP) 0.00025 M, Km(NH3) 0.12 M, concentration(Mg2+) 0.01 M, Vmax 2.933e-06 katal g^-1, concentration(ATP) 0.002 M